pyridoxal 5'-phosphate salvage I

Organisms with evidence: Glycine max, Arabidopsis thaliana
Source: PlantCyc 17.0

Identifier: PLPSAL-PWY
Pathway class: Vitamin B6 Biosynthesis
References: PMID 16157873, 17512961, 2192609, 10687384, 10024608, 15483325, 12244454, 11910005, 12068103, 7138019, 17224143

Summary:
General background: Vitamin B6 (VB6) exists in various forms such as the vitamers pyridoxal, pyridoxine and pyridoxamine from which the corresponding phosphorylated derivatives are formed. The active form of vitamin B6, i.e. pyridoxal 5'-phosphate (PLP) is metabolized via two pathways, the de novo biosynthetic pathway and the salvage pathway (this pathway) [PMID 16157873] [PMID 17512961]. VB6 is of essential importance for the survival of any organism as it acts as coenzyme for many enzymes (e.g. transaminases, decarboxylases, dehydratases, racemases) involved in the metabolism of amino acids [PMID 2192609]. In addition, VB6 has been shown to possess a perceived anti-oxidative property which biological significance however remains to be determined [PMID 10687384]. Animals do not have the metabolic ability to biosynthesize VB6 and have to intake the vitamin in their diet. It has been a subject of research to evaluate the evolution of the biosynthesis of vitamin B6 and derivatives in eubacteria, archaebacteria, and eukaryotes indicating the dynamic nature of this pathway, retention of enzymes/reactions involved in the interconversion of a range of vitamers [PMID 10024608] and the resulting differentiation of heterotrophy among the various species [PMID 15483325]. About the pathway: The pyridoxal 5'-phosphate salvage pathway comprises two main reactions catalyzed by pyridoxal kinase (PK) and pyridoxine 5'-phosphate oxidase (PPOX). The former enzyme catalyzes the transfer of a phosphate group from ATP to the 5-hydroxyl group of the B6 vitamers pyridoxal, pyridoxine and pyridoxamine, hence creating either the final pyridoxal 5'-phosphate (PLP) or the phosphorylated intermediates of pyridoxine and pyridoxamine. The enzyme has been isolated from and partially characterized in Arabidopsis thaliana being shown a close similarity to the structure of the mammalian counterpart enzyme [PMID 12244454]. In addition, pyridoxal kinase from Arabidopsis also was shown to contribute to the regulation of Na(+) and K(+) homeostasis [PMID 11910005] and root hair development in Arabidopsis [PMID 12068103]. The 5'-phosphorylated intermediates of pyridoxine and pyridoxamine are substrates for the bifunctional pyridoxine (pyridoxamine) 5'-phosphate oxidase (PPOX) catalyzing their oxidative conversion to pyridoxal 5'-phosphate (PLP). Two isoforms of this enzyme had been partially purified and characterized from wheat expressing different preferences for either pyridoxine 5'- phosphate alone or for both pyridoxine and pyridoxamine 5'-phosphate [PMID 7138019]. The gene encoding PPOX has also been cloned from Arabidopsis, recombinant expressed and partially characterized. In contrary to pyridoxal kinase (PK) predicted to be a cytosolic protein [PMID 12068103] the gene encoding pyridoxine (pyridoxamine) 5'-phosphate oxidase carries a N-terminal plastidial targeting signal [PMID 17224143].

Reaction steps:
1. H+ + NADPH + pyridoxal <=> NADP+ + pyridoxine (EC 1.1.1.65; PYRIDOXINE-4-DEHYDROGENASE-RXN)
   enzyme: pyridoxal reductase [Arabidopsis thaliana], encoded by PLR1; evidence: PMID 21533842. Note: The enzymatic activity of a pyridoxal reductase was identified in Arabidopsis using the homolog of the known enzyme from yeast. The cDNA was cloned and expressed in yeast (Saccharomyces cerevisiae). The protein could not be purified via affinity column chromatography as it partitioned mostly with the insoluble fraction. However, the crude extract of the yeast showed the capability to catalyze the reduction of pyridoxal to generate pyridoxine. The reverse reaction (pyridoxine -> pyridoxal) as known from yeast could not be observed. In addition, the identified gene (At5g53580) when expressed in the background of a PLR1 knock-out mutant of yeast (Sc-KO) was shown to partially rescue the SC-KO phenotype by restoring pyridoxal reductase activity. Furthermore, the T-DNA PLR1 mutant of Arabidopsis plr1-1 had increased activities of two other vitamin B salvage plant enzymes (PDX3, SOS4). Vice versa PDX3 and SOS4 deficient mutants (sos4, pdx3-1, pdx3-2) showed an increased expression of PLR1 whereas genes of the de novo biosynthesis of vitamin B remained unaffected. That indicates a cooperative behavior of PLR1 with the other known vitamin B6 salvage genes emphasizing its association with this pathway.
2. ATP + pyridoxine => H+ + ADP + pyridoxine 5'-phosphate (EC 2.7.1.35; PNKIN-RXN)
   enzyme: pyridoxal kinase [Arabidopsis thaliana], encoded by G-15543; evidence: PMID 12244454, 11910005, 12068103. Note: The cDNA encoding pyridoxal kinase (PK), the enzyme that catalyzes the transfer of a phosphate group from ATP to the 5-hydroxyl group of B6 vitamers such as pyridoxal, pyridoxine and pyridoxamine has been identified and characterized in Arabidopsis thaliana. This molecular function was confirmed by recombinant expression and characterization of the enzyme in E. coli including the functional complementation of an E. coli mutant defective in PK. The Arabidopsis PK was shown to be a homodimer of about 80 kDa, comparable to the pyridoxal kinases found in mammals. The enzyme is expressed in all plant tissues starting about 60 hrs after germination, indicating the crucial role of PK in the formation of the active form of vitamin B6 (pyridoxal 5'-phosphate - PLP) constituting an essential cofactor for numerous enzymes involved in amino acid metabolism. The gene encoding PK, dubbed 'salt overly sensitive 4' (SOS4) has also been demonstrated to be a novel salt tolerance determinant involved in the regulation of Na(+) and K(+) homeostasis. In addition, SOS4 has been shown to be required for root hair development in Arabidopsis.
3. dioxygen + pyridoxine 5'-phosphate => hydrogen peroxide + pyridoxal 5'-phosphate (EC 1.4.3.5; PNPOXI-RXN)
   enzyme: pyridoxine 5'-phosphate oxidase I [Triticum aestivum], gene not recorded; evidence: PMID 7138019. Note: Green seedlings of Triticum aestivum were used to extract the pyridoxine/pyrimidine 5'-phosphate oxidase activity identified in preliminary experiments. Two isoenzymes of the PDX were isolated which catalyzed the same reaction(s) but showed different physico-chemical and catalytic properties. The partially purified pyridoxine 5'-phosphate oxidase I was very specific for the conversion of pyridoxine 5'-phosphate to pyridoxal 5'-phosphate.
   enzyme: pyridoxine 5'-phosphate oxidase [Arabidopsis thaliana], encoded by PPOX3; evidence: PMID 17224143, 21051239, 17873088. Note: Utilizing the pyridoxine/pyridoxamine 5'-phosphate oxidase (PPOX) gene from Saccharomyces cerevisiae the homolog in Arabidopsis thaliana (At5g49970) was identified. The corresponding cDNA was cloned and expressed in yeast and the protein purified to homogeneity. The Arabidopsis pyridoxine/pyridoxamine 5'-phosphate oxidase (PPOX3) catalyzed the oxidation of pyridoxine 5'-phosphate and pyridoxamine 5'-phosphate yielding pyridoxal 5'-phosphate in the process. PPOX3 consists of an N-terminal chloroplast transit peptide and an Yjef_N domain that precedes the C-terminal Pyridox_Oxidase domain. The Yjef_N domain is not present in PPOX homologs of bacteria, fungi and animals and thought to be introduced to plants by the endosymbiotic assimilation of chloroplasts. The location of PPOX3 was confirmed to be in the chloroplast by using a GFP-AtPPOX fusion construct. It could be proven by expressing proteins with and without the N-terminal peptide sequence that the catalytic function lays entirely with the C-terminal Pyridox_Oxidase domain. The molecular function of the enzyme as a pyridoxine/pyridoxamine 5'-phosphate oxidase has been validated by biochemical complementation in yeast mutants lacking the corresponding PPOX gene. Indications for the involvement of PPOX3 in the vitamin B6 salvage pathway comes also from Arabidopsis lines mutant in the SOS4 gene which show up-regulated expression of the PPOX3 gene and T-DNA insertions lines, i.e. pdx3-1 which had decreased PPOX3 activity and lowered production of vitamers in the vitamin B6 salvage pathway.
   enzyme: pyridoxine 5'-phosphate oxidase II [Triticum aestivum], gene not recorded (protein pyridoxine/pyridoxamine 5'-phosphate oxidase); inhibited by Cd2+, Hg2+, Zn2+; evidence: PMID 7138019. Note: Green seedlings of Triticum aestivum were used to extract the pyridoxine/pyrimidine 5'-phosphate oxidase activity identified in preliminary experiments. Two isoenzymes of the PDX were isolated which catalyzed the same reaction(s) but showed different physico-chemical and catalytic properties. The partially purified pyridoxine/pyridoxamine 5'-phosphate oxidase was equally efficient to catalyze the formation of pyridoxal 5'-phosphate from both pyridoxine 5'-phosphate and pyridoxamine 5'-phosphate.
   enzyme: pyridoxamine-phosphate oxidase [Arabidopsis thaliana], encoded by AT5G49970; evidence: PMID 17224143. Note: The cDNA encoding pyridoxine (pyridoxamine) 5'-phosphate oxidase (AtPPOX), the bifunctional enzyme catalyzing the oxidative conversion of both pyridoxamine 5'-phosphate (PMP) and pyridoxine 5'-phosphate (PNP) to pyridoxal 5'-phosphate (PLP) has been identified and partially characterized in Arabidopsis thaliana. The molecular function of the enzyme was confirmed by characterizing the recombinant protein expressed in and purified from E. coli as well as through functional complementation of a PPOX knock-out mutant of yeast.
4. ATP + pyridoxamine => H+ + ADP + pyridoxamine 5'-phosphate (EC 2.7.1.35; PYRAMKIN-RXN)
   enzyme: pyridoxal kinase [Arabidopsis thaliana], encoded by G-15543; evidence: PMID 12244454, 11910005, 12068103. Note: The cDNA encoding pyridoxal kinase (PK), the enzyme that catalyzes the transfer of a phosphate group from ATP to the 5-hydroxyl group of B6 vitamers such as pyridoxal, pyridoxine and pyridoxamine has been identified and characterized in Arabidopsis thaliana. This molecular function was confirmed by recombinant expression and characterization of the enzyme in E. coli including the functional complementation of an E. coli mutant defective in PK. The Arabidopsis PK was shown to be a homodimer of about 80 kDa, comparable to the pyridoxal kinases found in mammals. The enzyme is expressed in all plant tissues starting about 60 hrs after germination, indicating the crucial role of PK in the formation of the active form of vitamin B6 (pyridoxal 5'-phosphate - PLP) constituting an essential cofactor for numerous enzymes involved in amino acid metabolism. The gene encoding PK, dubbed 'salt overly sensitive 4' (SOS4) has also been demonstrated to be a novel salt tolerance determinant involved in the regulation of Na(+) and K(+) homeostasis. In addition, SOS4 has been shown to be required for root hair development in Arabidopsis.
5. dioxygen + H2O + pyridoxamine 5'-phosphate => ammonium + hydrogen peroxide + pyridoxal 5'-phosphate (EC 1.4.3.5; PMPOXI-RXN)
   enzyme: pyridoxamine 5'-phosphate oxidase [Arabidopsis thaliana], encoded by PPOX3; evidence: PMID 17224143, 21051239, 17873088. Note: Utilizing the pyridoxine/pyridoxamine 5'-phosphate oxidase (PPOX) gene from Saccharomyces cerevisiae the homolog in Arabidopsis thaliana (At5g49970) was identified. The corresponding cDNA was cloned and expressed in yeast and the protein purified to homogeneity. The Arabidopsis pyridoxine/pyridoxamine 5'-phosphate oxidase (PPOX3) catalyzed the oxidation of pyridoxine 5'-phosphate and pyridoxamine 5'-phosphate yielding pyridoxal 5'-phosphate in the process. PPOX3 consists of an N-terminal chloroplast transit peptide and an Yjef_N domain that precedes the C-terminal Pyridox_Oxidase domain. The Yjef_N domain is not present in PPOX homologs of bacteria, fungi and animals and thought to be introduced to plants by the endosymbiotic assimilation of chloroplasts. The location of PPOX3 was confirmed to be in the chloroplast by using a GFP-AtPPOX fusion construct. It could be proven by expressing proteins with and without the N-terminal peptide sequence that the catalytic function lays entirely with the C-terminal Pyridox_Oxidase domain. The molecular function of the enzyme as a pyridoxine/pyridoxamine 5'-phosphate oxidase has been validated by biochemical complementation in yeast mutants lacking the corresponding PPOX gene. Indications for the involvement of PPOX3 in the vitamin B6 salvage pathway comes also from Arabidopsis lines mutant in the SOS4 gene which show up-regulated expression of the PPOX3 gene and T-DNA insertions lines, i.e. pdx3-1 which had decreased PPOX3 activity and lowered production of vitamers in the vitamin B6 salvage pathway.
   enzyme: pyridoxamine 5'-phosphate oxidase [Triticum aestivum], gene not recorded (protein pyridoxine/pyridoxamine 5'-phosphate oxidase); inhibited by Hg2+, Zn2+, Cd2+; evidence: PMID 7138019. Note: Green seedlings of Triticum aestivum were used to extract the pyridoxine/pyrimidine 5'-phosphate oxidase activity identified in preliminary experiments. Two isoenzymes of the PDX were isolated which catalyzed the same reaction(s) but showed different physico-chemical and catalytic properties. The partially purified pyridoxine/pyridoxamine 5'-phosphate oxidase was equally efficient to catalyze the formation of pyridoxal 5'-phosphate from both pyridoxine 5'-phosphate and pyridoxamine 5'-phosphate.
   enzyme: pyridoxamine-phosphate oxidase [Arabidopsis thaliana], encoded by AT5G49970; evidence: PMID 17224143. Note: The cDNA encoding pyridoxine (pyridoxamine) 5'-phosphate oxidase (AtPPOX), the bifunctional enzyme catalyzing the oxidative conversion of both pyridoxamine 5'-phosphate (PMP) and pyridoxine 5'-phosphate (PNP) to pyridoxal 5'-phosphate (PLP) has been identified and partially characterized in Arabidopsis thaliana. The molecular function of the enzyme was confirmed by characterizing the recombinant protein expressed in and purified from E. coli as well as through functional complementation of a PPOX knock-out mutant of yeast.
6. pyridoxal + ATP => pyridoxal 5'-phosphate + H+ + ADP (EC 2.7.1.35; PYRIDOXKIN-RXN)
   enzyme: pyridoxal kinase [Triticum aestivum], encoded by PdxK; evidence: PMID 15499907. Note: The pyridoxal kinase gene in Triticum aestivum was identified using the sequence of the Arabidopsis thaliana pyridoxal gene and isolated by RACE PCR. The pyridoxal kinase gene of wheat (PdxK) shows 78% amino acid identity to the Arabidopsis gene. The wheat PdxK was introduced to a Escherichia coli pyridoxal kinase deficient mutant (pdxB pdxK) where it rescued and functionally complemented the mutant. Southern analysis indicated the presence of two copies of PdxK in the wheat genome. The gene was expressed equally in all tissues tested (shoot, root, spikes, anthers) and was not regulated by endogenous and exogenous stress.
   enzyme: pyridoxal kinase [Arabidopsis thaliana], encoded by G-15543; activated by Zn2+; evidence: PMID 12244454, 11910005. Note: Using the sequence of the human pyridoxal kinase the homolog gene in Arabidopsis thaliana was identified. The cDNA was cloned and expressed in Escherichia coli. The protein was purified to homogeneity and used for determining the catalytic properties of the pyridoxal kinase. The pyridoxal kinase (PK) of Arabidopsis is a homodimeric protein which requires divalent cations, i.e. Zn2+ for activity. It was demonstrated that the recombinant pyridoxal kinase efficiently catalyzed the formation of pyridoxal 5'-phosphate from pyridoxal. The pyridoxal kinase was equally expressed in all investigated organs of Arabidopsis and started early during germination. That coincides with the importance of pyridoxal 5'-phosphate which, as the active form of vitamin B6, is involved in many growth and developmental processes in plants. The molecular function of pyridoxal kinase has been demonstrated in rescuing SOS4 deficient Arabidopsis mutants (sos4). Experiments indicate that SOS4 (pyridoxal kinase) is also involved in the homeostasis of Na(+) and K(+) through modulating the corresponding ion transporter activities.
   enzyme: pyridoxal kinase [Arabidopsis thaliana], encoded by G-15543; evidence: PMID 12244454, 11910005, 12068103. Note: The cDNA encoding pyridoxal kinase (PK), the enzyme that catalyzes the transfer of a phosphate group from ATP to the 5-hydroxyl group of B6 vitamers such as pyridoxal, pyridoxine and pyridoxamine has been identified and characterized in Arabidopsis thaliana. This molecular function was confirmed by recombinant expression and characterization of the enzyme in E. coli including the functional complementation of an E. coli mutant defective in PK. The Arabidopsis PK was shown to be a homodimer of about 80 kDa, comparable to the pyridoxal kinases found in mammals. The enzyme is expressed in all plant tissues starting about 60 hrs after germination, indicating the crucial role of PK in the formation of the active form of vitamin B6 (pyridoxal 5'-phosphate - PLP) constituting an essential cofactor for numerous enzymes involved in amino acid metabolism. The gene encoding PK, dubbed 'salt overly sensitive 4' (SOS4) has also been demonstrated to be a novel salt tolerance determinant involved in the regulation of Na(+) and K(+) homeostasis. In addition, SOS4 has been shown to be required for root hair development in Arabidopsis.

Genes (5): PLR1, G-15543, PPOX3, AT5G49970, PdxK
